Reaction: [protein]-S8-aminomethyldihydrolipoyllysine:tetrahydrofolate aminomethyltransferase (ammonia-forming)
KEGG reaction R04125

Equation
[Protein]-S8-aminomethyldihydrolipoyllysine + Tetrahydrofolate <=> Dihydrolipoylprotein + 5,10-Methylenetetrahydrofolate + Ammonia

Compounds
- Ammonia (C00014, NH3)
- Tetrahydrofolate (C00101, C19H23N7O6)
- 5,10-Methylenetetrahydrofolate (C00143, C20H23N7O6)
- [Protein]-S8-aminomethyldihydrolipoyllysine (C01242, C9H19N2OS2R)
- Dihydrolipoylprotein (C02972, C8H16NOS2R)

Substrate-product pairs
- Tetrahydrofolate / 5,10-Methylenetetrahydrofolate (RC00022)
- [Protein]-S8-aminomethyldihydrolipoyllysine / Dihydrolipoylprotein (RC00069)

Pathways
- Glycine, serine and threonine metabolism (map00260)
- One carbon pool by folate (map00670)
- Lipoic acid metabolism (map00785)
- Metabolic pathways (map01100)
- Carbon metabolism (map01200)

Modules
- Glycine cleavage system (M00621)

Enzymes
- aminomethyltransferase (EC 2.1.2.10)

Orthologs
- glycine cleavage system T protein (aminomethyltransferase) (gcvT, AMT, K00605): human AMT; budding yeast GCV1; Arabidopsis AT1G11860; E. coli gcvT

Comment
- a part step of glycine cleavage system (see R01221, R03425+R04125+R03815)

Cross-references
- RHEA: 16948
